L-tyrosine:NAD+ oxidoreductase (deaminating)
KEGG reaction R09830

[Equation]
L-Tyrosine + H2O + NAD+ <=> 3-(4-Hydroxyphenyl)pyruvate + Ammonia + NADH + H+

[Compounds]
  H2O (C00001, H2O)
  NAD+ (C00003, C21H28N7O14P2)
  NADH (C00004, C21H29N7O14P2)
  Ammonia (C00014, NH3)
  H+ (C00080, H)
  L-Tyrosine (C00082, C9H11NO3)
  3-(4-Hydroxyphenyl)pyruvate (C01179, C9H8O4)

[Substrate-product pairs]
  NAD+ / NADH (RC00001)
  L-Tyrosine / 3-(4-Hydroxyphenyl)pyruvate (RC00006)

[Pathways]
  Tyrosine metabolism (map00350)
  Phenylalanine, tyrosine and tryptophan biosynthesis (map00400)
  Metabolic pathways (map01100)
  Biosynthesis of secondary metabolites (map01110)

[Enzymes]
  phenylalanine dehydrogenase (EC 1.4.1.20)

[Orthologs]
  phenylalanine dehydrogenase (pdh, K00270)
